Ortholog: cation efflux system protein involved in nickel and cobalt tolerance
KEGG ortholog K11326
Symbol: nrsA, czcA

[Pathways]
  Two-component system (map02020)

[Functional classification]
  KEGG Orthology (KO) > Brite Hierarchies > Protein families: signaling and cellular processes > Transporters
  Transporters > Other transporters > Electrochemical potential-driven transporters

[Genes in model organisms]
  Synechocystis sp. PCC 6803: slr0794

[Cross-references]
  COG: COG3696
  TC: 2.A.6.1

[References]
  Lopez-Maury L et al. A two-component signal transduction system involved in nickel sensing in the cyanobacterium Synechocystis sp. PCC 6803. Mol Microbiol 43:247-56 (2002) doi:10.1046/j.1365-2958.2002.02741.x
  Peca L et al. Characterization of the activity of heavy metal-responsive promoters in the cyanobacterium Synechocystis PCC 6803. Acta Biol Hung 58 Suppl:11-22 (2007) doi:10.1556/ABiol.58.2007.Suppl.2
